An enzyme

## Reaction
- shikimate + NADP+ = 3-dehydroshikimate + NADPH + H+

## Reactions in KEGG
- Shikimate + NADP+ <=> 3-Dehydroshikimate + NADPH + H+ (R02413)
- 3-Dehydroshikimate + NADP+ <=> 3,5-Dehydroshikimate + NADPH + H+ (R12885)

## Substrates
- shikimate; NADP+

## Products
- 3-dehydroshikimate; NADPH; H+

## Pathways
- Phenylalanine, tyrosine and tryptophan biosynthesis (map00400)
- Biosynthesis of various plant secondary metabolites (map00999)
- Metabolic pathways (map01100)
- Biosynthesis of secondary metabolites (map01110)

This enzyme is shikimate dehydrogenase (NADP+).
EC 1.1.1.25
Class: Oxidoreductases > Acting on the CH-OH group of donors > With NAD+ or NADP+ as acceptor
Systematic name: shikimate:NADP+ 3-oxidoreductase
Also called: shikimate dehydrogenase; dehydroshikimic reductase; shikimate oxidoreductase; shikimate:NADP+ oxidoreductase; 5-dehydroshikimate reductase; shikimate 5-dehydrogenase; 5-dehydroshikimic reductase; DHS reductase; shikimate:NADP+ 5-oxidoreductase; AroE

## Comment
- NAD+ cannot replace NADP+ [3]. In higher organisms, this enzyme forms part of a multienzyme complex with EC 4.2.1.10, 3-dehydroquinate dehydratase [4]. cf. EC 1.1.1.24, quinate/shikimate dehydrogenase (NAD+), EC 1.1.5.8, quinate/shikimate dehydrogenase (quinone), and EC 1.1.1.282, quinate/shikimate dehydrogenase [NAD(P)+].

## Orthologs
- shikimate dehydrogenase (aroE, K00014): E. coli aroE
- 3-dehydroquinate dehydratase / shikimate dehydrogenase (aroDE, DHQ-SDH, K13832): Arabidopsis MEE32
- pentafunctional AROM polypeptide (ARO1, K13830): budding yeast ARO1

## History
- EC 1.1.1.25 created 1961, modified 1976, modified 2004, modified 2021

## References
- MITSUHASHI S and DAVIS BD. Aromatic biosynthesis. XIII. Conversion of quinic acid to 5-dehydroquinic acid by quinic dehydrogenase. Biochim Biophys Acta 15:268-80 (1954) PMID:13208693
- YANIV H and GILVARG C. Aromatic biosynthesis. XIV. 5-Dehydroshikimic reductase. J Biol Chem 213:787-95 (1955) PMID:14367339
- BALINSKY D and DAVIES DD. Aromatic biosynthesis in higher plants. 1. Preparation and properties of dehydroshikimic reductase. Biochem J 80:292-6 (1961) PMID:13686342
- Chaudhuri S and Coggins JR. The purification of shikimate dehydrogenase from Escherichia coli. Biochem J 226:217-23 (1985) PMID:3883995
- Anton IA and Coggins JR. Sequencing and overexpression of the Escherichia coli aroE gene encoding shikimate dehydrogenase. Biochem J 249:319-26 (1988) PMID:3277621
- Ye S et al. The crystal structure of shikimate dehydrogenase (AroE) reveals a unique NADPH binding mode. J Bacteriol 185:4144-51 (2003) PMID:12837789
